Possible Homo sapiens genes, matched automatically to the figure's text: CXCR4, MYC, STAT3, BAD, HIF1A, BCL2, PTGS2, SPP1, CD274, CFLAR, FAS
Possible Mus musculus genes, matched automatically to the figure's text: Cxcr4, Myc, ras, Stat3, Bad, Hif1a, Bcl2, Ptgs2, Spp1, Mmp2, Cd274, Cflar, Fas

Caption: Effects of CCK-BR-KO in murine PSCs on genes affecting the pancreatic tumor microenvironment. (A) Pathways involved in proliferation, invasion, and metastasis were downregulated, as demonstrated by the blue or green color. Genes involved in apoptosis were increased and shown by the orange color. Genes outlined in purple are very significant. (B) Flow cytometry of wild-type PSCs with apoptosis markers. (B-1) Graphical representation of the percentage of wild-type live cells versus cells undergoing apoptosis. (C) Flow cytometry of CCK-BR-KO cells with apoptosis markers. (C-1) Graphic representation of the percentage of CCK-BR-KO PSC live cells versus cells undergoing apoptosis
Paper: Downregulation of the CCK-B Receptor in Pancreatic Stellate Cells Blocks Molecular Proliferative Pathways and Increases Apoptosis to Decrease Pancreatic Cancer Growth In Vitro. Miranda Ortega, et al. Int J Mol Sci. 2025 Dec;26(23). PMC12691738, F4
Pathway figure: CCK-BR-KO in murine PSCs on genes affecting the pancreatic tumor microenvironment
